Reaction: Amylose (MNXM727744) = Glycogen (MNXM738131)
Not balanced or not checked.

The same reaction in each source database:
- ModelSEED: Amylose = Glycogen

Names: 1,4-alpha-glucan branching enzyme; GBEZ
EC numbers: 2.4.1.18 (1,4-alpha-glucan branching enzyme)
Source identifiers: ModelSEED rxn09399, ModelSEED rxn13295
MetaNetX MNXR136010
